S100A6 (S100 calcium binding protein A6)
Signalling relations curated in SPIKE. Organism: Homo sapiens.

- Interacts with: GAPDH (IP) [PMID 16713569]; ANXA2 (IP) [PMID 16189514]; S100A6 (Y2H) [PMID 10913138]; S100A6 (Y2H) [PMID 10913138]; YWHAZ [PMID 15161933]; CACYBP (IP) [PMID 16189514]; S100B (IP) [PMID 16189514]; GRB2 (Y2H) [PMID 17145710]; ANXA11 (IP) [PMID 16189514]